ModelSEED biochemistry: compounds

Sotalol (cpd04515): formula C12H21N2O3S, charge 1, mass 273.0; SMILES CC(C)[NH2+]CC(O)c1ccc(NS(C)(=O)=O)cc1; InChIKey ZBMZVLHSJCTVON-UHFFFAOYSA-O; KEGG C07309
Spironolactone (cpd04516): formula C24H32O4S, charge 0, mass 416.0; SMILES CC(=O)S[C@@H]1C=C2CC(=O)CC[C@]2(C)[C@H]2CC[C@@]3(C)[C@@H](CC[C@@]34CCC(=O)O4)[C@H]12; InChIKey RRQQBPFUONLKTL-ZHYRCANASA-N; KEGG C07310
Stanozolol (cpd04517): formula C21H32N2O, charge 0, mass 328.0; SMILES C[C@]12Cc3c[nH]nc3C[C@@H]1CC[C@@H]1[C@@H]2CC[C@@]2(C)[C@H]1CC[C@]2(C)O; InChIKey LKAJKIOFIWVMDJ-IYRCEVNGSA-N; synonyms Androstanazole; KEGG C07311
d4T (cpd04518): formula C10H12N2O4, charge 0, mass 224.0; SMILES Cc1cn([C@H]2C=C[C@@H](CO)O2)c(=O)[nH]c1=O; InChIKey XNKLLVCARDGLGL-JGVFFNPUSA-N; synonyms 2',3'-Didehydro-3'-deoxythimidine; Sanilvudine; Stavudine; KEGG C07312
Zanosar (cpd04519): formula C8H15N3O7, charge 0, mass 265.0; SMILES CN(N=O)C(=O)N[C@@H]1[C@@H](O)[C@H](O)[C@@H](CO)O[C@@H]1O; InChIKey ZSJLQEPLLKMAKR-GKHCUFPYSA-N; synonyms Streptozocin; Zanosarr; streptozocin; streptozotocin; KEGG C07313; MetaCyc CPD-24774; reaction: Acceptor + alpha-D-glucosamine + N(delta)-hydroxy-N(omega)-methyl-N(omega)-nitroso-L-citrulline <=> L-Glutamine + H+ + Zanosar + Donor-H2 (rxn59439)
Sulfamethoxazole (cpd04520): formula C10H10N3O3S, charge -1, mass 252.0; SMILES Cc1cc([N-]S(=O)(=O)c2ccc(N)cc2)no1; InChIKey XTOMFSYHZUMKTG-UHFFFAOYSA-N; KEGG C07315; MetaCyc CPD-21032
Sulfasalazine (cpd04521): formula C18H12N4O5S, charge -2, mass 396.0; SMILES O=C([O-])c1cc(/N=N/c2ccc(S(=O)(=O)[N-]c3ccccn3)cc2)ccc1O; InChIKey UABZGIZRSKANIE-UHFFFAOYSA-L; synonyms 2-Hydroxy-5-((4-((2-pyridinylamino)sulfonyl)phenyl)azo)benzoic acid; 2-Hydroxy-5-[4-(pyridin-2-ylsulfamoyl)-phenylazo]-benzoic acid; 2-hydroxy-5-{[4-(pyridin-2-ylsulfamoyl)phenyl]diazenyl}benzoic acid; 4-(Pyridyl-2-amidosulfonyl)-3'-carboxy-4'-hydroxyazobenzene; 5-((p-(2-Pyridylsulfamoyl)phenyl)azo)salicylic acid; 5-(4-(2-Pyridylsulfamoyl)phenylazo)-2-hydroxybenzoic acid; 5-(p-(2-Pyridylsulfamyl)phenylazo)salicylic acid; Azulfidine; KEGG C07316; MetaCyc CPD-25130
Sulfinpyrazone (cpd04522): formula C23H19N2O3S, charge -1, mass 404.0; SMILES O=c1c(CCS(=O)c2ccccc2)c([O-])n(-c2ccccc2)n1-c1ccccc1; InChIKey AUMHDRMJJNZTPB-UHFFFAOYSA-M; synonyms Sulfoxyphenylpyrazolidine; KEGG C07317
Sulfisoxazole (cpd04523): formula C11H12N3O3S, charge -1, mass 266.0; SMILES Cc1noc([N-]S(=O)(=O)c2ccc(N)cc2)c1C; InChIKey HUWBYKYDMRKSDC-UHFFFAOYSA-N; KEGG C07318
Sumatriptan (cpd04524): formula C14H22N3O2S, charge 1, mass 296.0; SMILES CNS(=O)(=O)Cc1ccc2[nH]cc(CC[NH+](C)C)c2c1; InChIKey KQKPFRSPSRPDEB-UHFFFAOYSA-O; KEGG C07319
Suprofen (cpd04525): formula C14H11O3S, charge -1, mass 259.0; SMILES CC(C(=O)[O-])c1ccc(C(=O)c2cccs2)cc1; InChIKey MDKGKXOCJGEUJW-UHFFFAOYSA-M; synonyms (+-)-2-(p-(2-thenoyl)phenyl)propionic acid; 2-(4-(2-thenoyl)phenyl)propionsaeure; 2-[4-(thiophen-2-ylcarbonyl)phenyl]propanoic acid; 2-[4-(thiophene-2-carbonyl)-phenyl]-propionic acid; 4-(2-thenoyl)hydratropsaeure; alpha-methyl-4-(2-thienylcarbonyl)benzeneacetic acid; p-2-thenoylhydratropic acid; profenal; KEGG C07320; MetaCyc CPD-25182
Ofloxacin (cpd04526): formula C18H20FN3O4, charge 0, mass 360.0; SMILES CC1COc2c(N3CC[NH+](C)CC3)c(F)cc3c(=O)c(C(=O)[O-])cn1c23; InChIKey GSDSWSVVBLHKDQ-UHFFFAOYSA-N; KEGG C07321
Olanzapine (cpd04527): formula C17H21N4S, charge 1, mass 312.0; SMILES Cc1cc2c(s1)Nc1ccccc1N=C2N1CC[NH+](C)CC1; InChIKey KVWDHTXUZHCGIO-UHFFFAOYSA-O; KEGG C07322
Olsalazine (cpd04528): formula C14H8N2O6, charge -2, mass 300.0; SMILES O=C([O-])c1cc(/N=N/c2ccc(O)c(C(=O)[O-])c2)ccc1O; InChIKey QQBDLJCYGRGAKP-FOCLMDBBSA-L; synonyms 3,3'-Azobis(6-hydroxybenzoic acid); 3,3'-diazene-1,2-diylbis(6-hydroxybenzoic acid); 5,5'-Azobis(salicylic acid); Olsalazina; Olsalazinum; KEGG C07323; MetaCyc CPD-25048
Omeprazole (cpd04529): formula C17H19N3O3S, charge 0, mass 345.0; SMILES COc1ccc2[nH]c(S(=O)Cc3ncc(C)c(OC)c3C)nc2c1; InChIKey SUBDBMMJDZJVOS-UHFFFAOYSA-N; KEGG C07324
Ondansetron (cpd04530): formula C18H20N3O, charge 1, mass 294.0; SMILES Cc1[nH+]ccn1CC1CCc2c(c3ccccc3n2C)C1=O; InChIKey FELGMEQIXOGIFQ-UHFFFAOYSA-O; KEGG C07325
Nicotinaldehyde (cpd04532): formula C6H5NO, charge 0, mass 107.0; SMILES O=Cc1cccnc1; InChIKey QJZUKDFHGGYHMC-UHFFFAOYSA-N; synonyms 3-Pyridinaldehyde; 3-Pyridinecarboxaldehyde; 3-pyridinaldehyde; 3-pyridinecarboxaldehyde; 3-pyridylaldehyde; 3-pyridylcarboxaldehyde; Pyridine-3-aldehyde; pyridine-3-aldehyde; KEGG C07327; MetaCyc CPD-9060; ChEBI 28345; reaction: NADP + pyridine 3-methanol <=> NADPH + H+ + Nicotinaldehyde (rxn54548)
Dibenzylsuccinate (cpd04537): formula C18H18O4, charge 0, mass 298.0; SMILES O=C(CCC(=O)OCc1ccccc1)OCc1ccccc1; InChIKey ODBOBZHTGBGYCK-UHFFFAOYSA-N; KEGG C07332
Oxacillin (cpd04538): formula C19H18N3O5S, charge -1, mass 400.0; SMILES Cc1onc(-c2ccccc2)c1C(=O)N[C@@H]1C(=O)N2[C@@H]1SC(C)(C)[C@@H]2C(=O)[O-]; InChIKey UWYHMGVUTGAWSP-JKIFEVAISA-M; synonyms Bristopen; Micropenin; Oxabel; Prostaphlin; Resistopen; Stapenor; Staphcillin V; KEGG C07334; MetaCyc CPD-9224
Quazepam (cpd04540): formula C17H11ClF4N2S, charge 0, mass 386.0; SMILES Fc1ccccc1C1=NCC(=S)N(CC(F)(F)F)c2ccc(Cl)cc21; InChIKey IKMPWMZBZSAONZ-UHFFFAOYSA-N; KEGG C07336
Mepacrine (cpd04542): formula C23H32ClN3O, charge 2, mass 401.0; SMILES CC[NH+](CC)CCCC(C)Nc1c2ccc(Cl)cc2[nH+]c2ccc(OC)cc12; InChIKey GPKJTRJOBQGKQK-UHFFFAOYSA-P; synonyms Quinacrine; acrichine; atabrine; atebrin; chinacrin; quinacrine; quinacrine mustard; KEGG C07339; MetaCyc ATABRINE
Quinapril hydrochloride (cpd04543): formula C25H29ClN2O5, charge -2, mass 437.0; SMILES CCOC(=O)[C@H](CCc1ccccc1)N[C@@H](C)C(=O)N1Cc2ccccc2C[C@H]1C(=O)[O-].[Cl-]; InChIKey IBBLRJGOOANPTQ-JKVLGAQCSA-L; KEGG C07340
Oxamniquine (cpd04544): formula C14H22N3O3, charge 1, mass 280.0; SMILES CC(C)[NH2+]CC1CCc2cc(CO)c([N+](=O)[O-])cc2N1; InChIKey XCGYUJZMCCFSRP-UHFFFAOYSA-O; KEGG C07341
Quinethazone (cpd04545): formula C10H12ClN3O3S, charge 0, mass 289.0; SMILES CCC1NC(=O)c2cc(S(N)(=O)=O)c(Cl)cc2N1; InChIKey AGMMTXLNIQSRCG-UHFFFAOYSA-N; KEGG C07342
Oxandrolone (cpd04549): formula C19H30O3, charge 0, mass 306.0; SMILES C[C@]12COC(=O)C[C@@H]1CC[C@@H]1[C@@H]2CC[C@@]2(C)[C@H]1CC[C@]2(C)O; InChIKey QSLJIVKCVHQPLV-PEMPUTJUSA-N; KEGG C07346
(7S,8S)-DiHODE (cpd04554): formula C18H31O4, charge -1, mass 311.0; SMILES CCCCC/C=C\C/C=C\[C@H](O)[C@@H](O)CCCCCC(=O)[O-]; InChIKey NMONGVDUESEHOK-MPOZZNMKSA-M; synonyms (7S,8S,9Z,12Z)-7,8-Dihydroxyoctadeca-9,12-dienoate; (7S,8S,9Z,12Z)-7,8-dihydroxyoctadeca-9,12-dienoate; (9Z,12Z)-(7S,8S)-Dihydroxyoctadeca-9,12-dienoate; (9Z,12Z)-(7S,8S)-Dihydroxyoctadeca-9,12-dienoic acid; 7(S),8(S)-DiHODE anion; KEGG C07354; ChEBI 57468; reaction: 8(R)-HPODE => (7S,8S)-DiHODE (rxn04868)
(Z)-(7S,8S)-Dihydroxyoctadeca-9-enoate (cpd04555): formula C18H33O4, charge -1, mass 313.0; SMILES CCCCCCCC/C=C\[C@H](O)[C@H](O)CCCCCC(=O)[O-]; InChIKey WBZXABQRBWTVNN-JINBKUQRSA-M; synonyms (9Z)-(7S,8S)-Dihydroxyoctadecenoic acid; (Z)-(7S,8S)-Dihydroxyoctadeca-9-enoic acid; KEGG C07355
Oxaprozin (cpd04556): formula C18H14NO3, charge -1, mass 292.0; SMILES O=C([O-])CCc1nc(-c2ccccc2)c(-c2ccccc2)o1; InChIKey OFPXSFXSNFPTHF-UHFFFAOYSA-M; synonyms 3-(4,5-diphenyl-1,3-oxazol-2-yl)propanoic acid; Danoprox; Daypro; Dayrun; Deflam; Duraprox; Walix; oxaprozina; KEGG C07356; MetaCyc CPD-25049
(9Z,12Z,15Z)-(7S,8S)-Dihydroxyoctadeca-9,12,15-trienoate (cpd04557): formula C18H29O4, charge -1, mass 309.0; SMILES CC/C=C\C/C=C\C/C=C\[C@H](O)[C@H](O)CCCCCC(=O)[O-]; InChIKey VWKNCZXDXPBMJN-SEACIKGESA-M; synonyms (9Z,12Z,15Z)-(7S,8S)-Dihydroxyoctadeca-9,12,15-trienoic acid; KEGG C07357
Oxazepam (cpd04558): formula C15H11ClN2O2, charge 0, mass 286.0; SMILES O=C1N=C(c2ccccc2)c2cc(Cl)ccc2NC1O; InChIKey AQKCJDFMDAPELP-UHFFFAOYSA-N; KEGG C07359
Oxybutynin (cpd04559): formula C22H32NO3, charge 1, mass 358.0; SMILES CC[NH+](CC)CC#CCOC(=O)C(O)(c1ccccc1)C1CCCCC1; InChIKey XIQVNETUBQGFHX-UHFFFAOYSA-O; KEGG C07360
Pipracil (cpd04560): formula C23H25N5NaO7S, charge -1, mass 23.0; SMILES CCN1CCN(C(=O)N[C@@H](C([O-])=N[C@@H]2C(=O)N3[C@@H]2SC(C)(C)[C@@H]3C(=O)[O-])c2ccccc2)C(=O)C1=O.[Na+]; InChIKey WCMIIGXFCMNQDS-IDYPWDAWSA-L; synonyms Piperacillin sodium; KEGG C07361
Pipobroman (cpd04561): formula C10H16Br2N2O2, charge 0, mass 356.0; SMILES O=C(CCBr)N1CCN(C(=O)CCBr)CC1; InChIKey NJBFOOCLYDNZJN-UHFFFAOYSA-N; KEGG C07362
Afrin (cpd04562): formula C16H25N2O, charge 1, mass 261.0; SMILES Cc1cc(C(C)(C)C)c(O)c(C)c1CC1=[NH+]CCN1; InChIKey WYWIFABBXFUGLM-UHFFFAOYSA-O; synonyms Oxymetazoline; KEGG C07363
Prazepam (cpd04564): formula C19H17ClN2O, charge 0, mass 324.0; SMILES O=C1CN=C(c2ccccc2)c2cc(Cl)ccc2N1CC1CC1; InChIKey MWQCHHACWWAQLJ-UHFFFAOYSA-N; KEGG C07366
Praziquantel (cpd04565): formula C19H24N2O2, charge 0, mass 312.0; SMILES O=C(C1CCCCC1)N1CC(=O)N2CCc3ccccc3C2C1; InChIKey FSVJFNAIGNNGKK-UHFFFAOYSA-N; KEGG C07367
Prazosin (cpd04566): formula C19H22N5O4, charge 1, mass 384.0; SMILES COc1cc2[nH+]c(N3CCN(C(=O)c4ccco4)CC3)nc(N)c2cc1OC; InChIKey IENZQIKPVFGBNW-UHFFFAOYSA-O; KEGG C07368
Prednisolone (cpd04567): formula C21H28O5, charge 0, mass 360.0; SMILES C[C@]12C=CC(=O)C=C1CC[C@@H]1[C@@H]2[C@@H](O)C[C@@]2(C)[C@H]1CC[C@]2(O)C(=O)CO; InChIKey OIGNJSKKLXVSLS-VWUMJDOOSA-N; KEGG C07369
Prednisone (cpd04568): formula C21H26O5, charge 0, mass 358.0; SMILES C[C@]12C=CC(=O)C=C1CC[C@@H]1[C@@H]2C(=O)C[C@@]2(C)[C@H]1CC[C@]2(O)C(=O)CO; InChIKey XOFYZVNMUHMLCC-ZPOLXVRWSA-N; KEGG C07370; MetaCyc CPD-22917
Primidone (cpd04569): formula C12H14N2O2, charge 0, mass 218.0; SMILES CCC1(c2ccccc2)C(=O)NCNC1=O; InChIKey DQMZLTXERSFNPB-UHFFFAOYSA-N; synonyms 5-Phenyl-5-ethyl-Hexahydropyrimidine-4,6-dione; KEGG C07371
Probenecid (cpd04570): formula C13H18NO4S, charge -1, mass 284.0; SMILES CCCN(CCC)S(=O)(=O)c1ccc(C(=O)[O-])cc1; InChIKey DBABZHXKTCFAPX-UHFFFAOYSA-M; KEGG C07372
Probucol (cpd04571): formula C31H48O2S2, charge 0, mass 516.0; SMILES CC(C)(Sc1cc(C(C)(C)C)c(O)c(C(C)(C)C)c1)Sc1cc(C(C)(C)C)c(O)c(C(C)(C)C)c1; InChIKey FYPMFJGVHOHGLL-UHFFFAOYSA-N; KEGG C07373
Procaine (cpd04572): formula C13H21N2O2, charge 1, mass 237.0; SMILES CC[NH+](CC)CCOC(=O)c1ccc(N)cc1; InChIKey MFDFERRIHVXMIY-UHFFFAOYSA-O; KEGG C07375
Procyclidine (cpd04573): formula C19H30NO, charge 1, mass 287.0; SMILES OC(CC[NH+]1CCCC1)(c1ccccc1)C1CCCCC1; InChIKey WYDUSKDSKCASEF-UHFFFAOYSA-O; KEGG C07378
Promazine (cpd04574): formula C17H21N2S, charge 1, mass 285.0; SMILES C[NH+](C)CCCN1c2ccccc2Sc2ccccc21; InChIKey ZGUGWUXLJSTTMA-UHFFFAOYSA-O; KEGG C07379
Propafenone (cpd04575): formula C21H28NO3, charge 1, mass 342.0; SMILES CCC[NH2+]CC(O)COc1ccccc1C(=O)CCc1ccccc1; InChIKey JWHAUXFOSRPERK-UHFFFAOYSA-O; KEGG C07381
Proparacaine (cpd04576): formula C16H27N2O3, charge 1, mass 295.0; SMILES CCCOc1ccc(C(=O)OCC[NH+](CC)CC)cc1N; InChIKey KCLANYCVBBTKTO-UHFFFAOYSA-O; synonyms Proxymetacaine; KEGG C07383
Largon (cpd04577): formula C20H25ClN2OS, charge 0, mass 340.0; SMILES CCC(=O)c1ccc2c(c1)N(CC(C)[NH+](C)C)c1ccccc1S2.[Cl-]; InChIKey UGVNGSMLNPWNNA-UHFFFAOYSA-N; synonyms Propiomazine hydrochloride; KEGG C07384
Pyrimethamine (cpd04578): formula C12H14ClN4, charge 1, mass 249.0; SMILES CCc1[nH+]c(N)nc(N)c1-c1ccc(Cl)cc1; InChIKey WKSAUQYGYAYLPV-UHFFFAOYSA-O; KEGG C07391; MetaCyc CPD0-1583
Oxymetholone (cpd04579): formula C21H32O3, charge 0, mass 332.0; SMILES C[C@]12C/C(=C/O)C(=O)C[C@@H]1CC[C@@H]1[C@@H]2CC[C@@]2(C)[C@H]1CC[C@]2(C)O; InChIKey ICMWWNHDUZJFDW-DHODBPELSA-N; KEGG C07393
Pamidronate (cpd04581): formula C3H10NO7P2, charge -1, mass 232.0; SMILES [NH3+]CCC(O)(P(=O)([O-])O)P(=O)([O-])O; InChIKey WRUUGTRCQOWXEG-UHFFFAOYSA-M; synonyms (3-amino-1-hydroxy-1-phosphono-propyl)phosphonic acid; Amidronate; Aminomux; Pamidronic acid; KEGG C07395; MetaCyc PAMIDRONATE
Quetiapine (cpd04582): formula C21H26N3O2S, charge 1, mass 383.0; SMILES OCCOCC[NH+]1CCN(C2=Nc3ccccc3Sc3ccccc32)CC1; InChIKey URKOMYMAXPYINW-UHFFFAOYSA-O; synonyms 2-[2-(4-Dibenzo[b,f][1,4]thiazepin-11-yl-1- piperazinyl)ethoxy]ethanol; 2-[2-(4-Dibenzo[b,f][1,4]thiazepin-11-yl-1-piperazinyl)ethoxy]ethanol; KEGG C07397